Organism: Aspergillus nidulans (strain FGSC A4 / ATCC 38163 / CBS 112.46 / NRRL 194 / M139) (Emericella nidulans)

Member: L-ornithine N(5)-monooxygenase, gene sidA, UniProt G5EB76, EC 1.14.13.196
  L-ornithine + NADPH + O2 = N(5)-hydroxy-L-ornithine + NADP(+) + H2O [RHEA:41508]
  L-ornithine + NADH + O2 = N(5)-hydroxy-L-ornithine + NAD(+) + H2O [RHEA:41512]
  Cofactors: FAD
  Evidence for the pathway: experimental (PMID:12828635)

Pathway: Siderophore biosynthesis in Aspergillus nidulans (strain FGSC A4 / ATCC 38163 / CBS 112.46 / NRRL 194 / M139) (Emericella nidulans).
